pucR regulon
Bacillus subtilis 168, CoryneRegNet 7

Regulator gene: BSU_32420, transcriptional regulator of the purine degradation operon

Targets (4):
Operon starting at BSU_32510
  - pucA (BSU_32510), xanthine dehydrogenase molybdopterin recruitment factor: experimental (DBTBS), PMID 11344136
- pucH (BSU_32410), allantoinase: site TCTATAAAAACATTGGTTAAGGTGAATAATTTTCAATAGGA, experimental (DBTBS), PMID 12029039
Operon starting at BSU_32420
  - pucJ (BSU_32430), uric acid permease: site AAACGAATCGTTTTTCGTCACTTTCAGCA, experimental (DBTBS), PMID 12029039
Operon starting at BSU_36660
  - ureA (BSU_36660), urease (gamma subunit): site AAGAAGCTGATTTGGTCAAGGTAAC, experimental (DBTBS), PMID 12374841
